The erythropoietin-mediated signaling pathway (Human).
GO-CAM causal activity model. Organism: Homo sapiens.

Steps, upstream to downstream:
1. cytokine activity, enabled by EPO [direct assay: PMID 9774108]
   input: EPOR [PMID 9774108]
   occurs in: extracellular region [PMID 32989016]
   part of: erythropoietin-mediated signaling pathway [PMID 9774108]
   directly positively regulates (+) step 2 (EPOR erythropoietin receptor activity) [direct assay: PMID 9774108]

2. erythropoietin receptor activity, enabled by EPOR [direct assay: PMID 2163696]
   input: JAK2 [PMID 9657743]
   occurs in: plasma membrane [GO_REF:0000024]
   part of: erythropoietin-mediated signaling pathway [PMID 2163696]
   directly positively regulates (+) step 3 (JAK2 non-membrane spanning protein tyrosine kinase activity) [direct assay: PMID 2163696]

3. non-membrane spanning protein tyrosine kinase activity, enabled by JAK2 [direct assay: PMID 9657743]
   input: EPOR [PMID 10374881]
   occurs in: extrinsic component of cytoplasmic side of plasma membrane [PMID 8007942]
   part of: erythropoietin-mediated signaling pathway [PMID 9657743]
   indirectly positively regulates (+) step 4 (STAT5B DNA-binding transcription factor activity)

4. DNA-binding transcription factor activity, enabled by STAT5B [author statement supported by traceable reference: PMID 8631883]
   occurs in: nucleus [PMID 29844444]
   part of: erythropoietin-mediated signaling pathway [PMID 9657743]

Gene products: EPO, EPOR, JAK2, STAT5B